Pathway figure: IMP Dehydrogenase: Structure, Mechanism and Inhibition
Paper: IMP Dehydrogenase: Structure, Mechanism and Inhibition. Lizbeth Hedstrom. Chem Rev. ;109(7):2903-2928. PMC2737513, S1
Automatic matches of the figure's words to Homo sapiens gene names (unchecked): ADSL, GMPR, GMPS

Caption: The commonly occurring guanine nucleotide biosynthetic and salvage reactions are shown, as is the adenine nucleotide biosynthetic pathway. The IMPDH reaction is depicted in blue. R5P, ribose 5′-monphosphate; NK, nucleoside kinase; HPRT, hypoxanthine phosphoribosyl transferase; XPRT, xanthine phosphoribosyl transferase; GPRT, guanine phosphoribosyl transferase; GMPR, guanosine 5′-monophosphate reductase; ADSS, adenylosuccinate synthetase; ADSL, adenylosuccinate lyase.
